Organism: Homo sapiens

Regulation collected from pathway and interaction resources:
1. NFKB1 (Nuclear factor NF-kappa-B p105 subunit) induces transcription of [this gene product] [TransmiR; PMID 24885472, 27040383]
2. RELA (Transcription factor p65) induces transcription of [this gene product] [TransmiR; PMID 20144951, 25595716]
3. HDAC2 (Histone deacetylase 2) represses transcription of [this gene product] [TransmiR; PMID 26436920]
4. HIF1A (Hypoxia-inducible factor 1-alpha) induces transcription of [this gene product] [TransmiR; PMID 27783707]
5. MYC (Myc proto-oncogene protein) induces transcription of [this gene product] [TransmiR; PMID 23528537]
6. NR1H3 (Oxysterols receptor LXR-alpha) induces transcription of [this gene product] [TransmiR; PMID 26669941]
7. POU5F1 (POU domain, class 5, transcription factor 1) induces transcription of [this gene product] [TransmiR; PMID 24960162]
8. SP1 (Transcription factor Sp1) induces transcription of [this gene product] [TransmiR; PMID 26436920]
9. TEAD2 (Transcriptional enhancer factor TEF-4) induces transcription of [this gene product] [TransmiR; PMID 26272168]
10. YAP1 (Transcriptional coactivator YAP1) induces transcription of [this gene product] [TransmiR; PMID 26272168]

Target: hsa-miR-130a
Identifier: MIMAT0000425